Pathway figure: Promotion effects of DEHP on hepatocellular carcinoma models: up-regulation of PD-L1 by activating the JAK2/STAT3 pathway
Paper: Promotion effects of DEHP on hepatocellular carcinoma models: up-regulation of PD-L1 by activating the JAK2/STAT3 pathway. Qiang Xu, et al. Toxicol Res (Camb). 2021 May;10(3):376-388. PMC8201567, F8
Text mining of the figure suggests these Homo sapiens genes: MICE, JAK2, STAT3

Caption: DEHP may be involved in the pathological process of HCC. DEHP increased the expression of IL-6 and TNF-α and effects the JAK2/STAT3 signaling pathway. When IL-6 and TNF-α bind to their transmembrane receptors, JAK2 and STAT3 are activated, and DEHP activated the JAK2/STAT3 signaling pathway, promoted the expression of PD-L1, and then promoted tumor immune escape response
